multiple organisms: enzymatic reactions outside pathways, EC 5.99

Source: MetaCyc

Reactions:
- a DNA segment <=> a DNA segment in reverse orientation (EC 5.99.1.-; RXN0-5100)
   enzyme: recombinase [Escherichia coli], encoded by pinE (b1158); located in cytosol
